MNXR105811: Y+LAT2 Utilized transport

Reaction: Na(+) (MNXM27) [side 1] + L-glutamine (MNXM37) [side 2] + L-isoleucine (MNXM728337) [side 1] = Na(+) (MNXM27) [side 2] + L-glutamine (MNXM37) [side 1] + L-isoleucine (MNXM728337) [side 2]
Mass and charge balanced. Transport between compartments.
Compounds:
- Na(+) (MNXM27; chebi:29101), Na, charge 1, SMILES [Na+]
- L-glutamine (MNXM37; chebi:58359), C5H10N2O3, charge 0, SMILES NC(=O)CC[C@H]([NH3+])C(=O)[O-]
- L-isoleucine (MNXM728337; chebi:58045), C6H13NO2, charge 0, SMILES CC[C@H](C)[C@H]([NH3+])C(=O)[O-]

The same reaction in each source database:
- BiGG r1899 (Y+LAT2 Utilized transport): L-Isoleucine [cytosol] + Sodium [cytosol] + L-Glutamine [extracellular] = L-Glutamine [cytosol] + L-Isoleucine [extracellular] + Sodium [extracellular]
- VMH r1899: Sodium [extracellular] + L-glutamine [cytosol] + L-isoleucine [extracellular] => Sodium [cytosol] + L-glutamine [extracellular] + L-isoleucine [cytosol]
